EFT1 (SGD:S000005659)
GO-CAM causal activity model. Organism: Saccharomyces cerevisiae S288C.

Annotated activities:
- EFT1 has GTPase activity [direct assay: PMID 16950777]
- EFT1 acts in maintenance of translational fidelity [mutant phenotype: PMID 16950777]
- EFT1 acts in positive regulation of translational elongation [mutant phenotype: PMID 19338753]
- EFT1 acts in translational elongation [mutant phenotype: PMID 16950777]
- EFT1 has ribosome binding [direct assay: PMID 10835368, PMID 16950777]
- EFT1 has translation elongation factor activity [author statement supported by traceable reference: PMID 9841679]
Other statements:
- EFT1 (located in cytosol) [high throughput direct assay: PMID 26928762]